An enzyme

Reaction:
* all-trans-zeta-carotene + 2 acceptor = all-trans-lycopene + 2 reduced acceptor (overall reaction)
* (1a) all-trans-zeta-carotene + acceptor = all-trans-neurosporene + reduced acceptor
* (1b) all-trans-neurosporene + acceptor = all-trans-lycopene + reduced acceptor

Reactions in KEGG:
* all-trans-zeta-Carotene + Reduced acceptor + Oxygen <=> all-trans-Neurosporene + 2 H2O + Acceptor (R04798)
* all-trans-Neurosporene + Reduced acceptor + Oxygen <=> Lycopene + Acceptor + 2 H2O (R04800)
* all-trans-zeta-Carotene + 2 Acceptor <=> Lycopene + 2 Reduced acceptor (R09659)

Substrates:
* all-trans-zeta-carotene; acceptor; all-trans-neurosporene

Products:
* all-trans-lycopene; reduced acceptor; all-trans-neurosporene

Pathways:
* Carotenoid biosynthesis (map00906)
* Metabolic pathways (map01100)
* Biosynthesis of secondary metabolites (map01110)

Name of this enzyme: all-trans-zeta-carotene desaturase
EC 1.3.99.26
Class: Oxidoreductases > Acting on the CH-CH group of donors > With unknown physiological acceptors
Systematic name: all-trans-zeta-carotene:acceptor oxidoreductase
Also called: CrtIb; phytoene desaturase (ambiguous); 2-step phytoene desaturase (ambiguous); two-step phytoene desaturase (ambiguous); CrtI (ambiguous)

Comment:
* This enzyme is involved in carotenoid biosynthesis.

Orthologs:
* phytoene desaturase (crtI, K10027)

History:
* EC 1.3.99.26 created 2011

References:
* Iniesta AA et al. Cooperation of two carotene desaturases in the production of lycopene in Myxococcus xanthus. FEBS J 274:4306-14 (2007) PMID:17662111
